MNXR168342: reaction in the MetaNetX namespace

Reaction: H(+) + ADP + 1-(9Z)-octadecenoyl-2-hexadecanoyl-sn-glycero-3-phosphate = ATP + 1-(9Z-octadecenoyl)-2-hexadecanoyl-sn-glycerol
Mass and charge balanced.

The same reaction in each source database:
- Rhea 43420: 1-(9Z-octadecenoyl)-2-hexadecanoyl-sn-glycerol + ATP = 1-(9Z)-octadecenoyl-2-hexadecanoyl-sn-glycero-3-phosphate + ADP + H(+)
